Pathway: ectoine biosynthesis
Organism: Bradyrhizobium diazoefficiens (strain JCM 10833 / BCRC 13528 / IAM 13628 / NBRC 14792 / USDA 110)

Class: Amine and polyamine biosynthesis

Sub-pathway: L-ectoine from L-aspartate 4-semialdehyde
Step 3 of 3: L-ectoine synthase, gene ectC (blr2106), UniProt Q89TD1, EC 4.2.1.108
  (2S)-4-acetamido-2-aminobutanoate = L-ectoine + H2O [RHEA:17281]
  Function: Catalyzes the circularization of gamma-N-acetyl-alpha,gamma-diaminobutyric acid (ADABA) to ectoine (1,4,5,6-tetrahydro-2-methyl-4-pyrimidine carboxylic acid), which is an excellent osmoprotectant.
  Evidence for the pathway: by sequence model
